MNXR186677: reaction in the MetaNetX namespace

Reaction: NARL-MONOMER (MNXM588040) + phosphate (MNXM9) = PHOSPHO-NARL (MNXM680535) + H2O (WATER)
Not balanced or not checked.
Compounds:
- NARL-MONOMER (MNXM588040; seedM:cpd29417)
- phosphate (MNXM9; chebi:43474), HO4P, charge -2, SMILES [H]OP(=O)([O-])[O-]
- PHOSPHO-NARL (MNXM680535; seedM:cpd29509)
- H2O (WATER; mnx:WATER), H2O, charge 0, SMILES [H]O[H]

The same reaction in each source database:
- ModelSEED rxn46079: H2O + PHOSPHO-NARL = Phosphate + H+ + NARL-MONOMER
